# The Human T-Lymphotropic Virus 1 P13 protein (HTLV1-P13) Family (TC 1.A.98)

Transporter Classification Database family. Class 1: Channels/Pores; subclass 1.A: α-Type Channels.

Human T-cell leukemia virus type-1 (HTLV-1) encodes a mitochondrial protein named p13. p13 mediates an inward K+ current in isolated mitochondria that leads to mitochondrial swelling, depolarization, increased respiratory chain activity and reactive oxygen species (ROS) production. These effects trigger the opening of the permeability transition pore and are dependent on the presence of K+ and on the amphipathic α-helical domain of p13. In the context of cells, p13 acts as a sensitizer to selected apoptotic stimuli. It shares some structural and functional analogies with viroporins, a class of small integral membrane proteins that form pores and alter membrane permeability (Silic-Benussi et al. 2010). p13 is essential for the establishment and maintenance of HTLV-1 infection in vivo (Edwards et al. 2011).